phenylsuccinate (cpd39681) in ModelSEED biochemistry

formula C10H8O4, charge -2; SMILES O=C([O-])CC(C(=O)[O-])c1ccccc1; InChIKey LVFFZQQWIZURIO-UHFFFAOYSA-L

MetaCyc CPD-25270; ChEBI 188356

Consumed in:
- Succinyl-CoA + phenylsuccinate <=> Succinate + 2-phenylsuccinyl-CoA (rxn56775)
- Succinyl-CoA + phenylsuccinate <=> Succinate + 3-phenylsuccinyl-CoA (rxn56776)